MNXR192354: reaction in the MetaNetX namespace

Reaction: Prekinamycin = kinamycin D
Not balanced or not checked.
Compounds:
- Prekinamycin (MNXM1106148; chebi:32045), C18H10N2O4, charge 0, SMILES CC1=CC(O)=C2C(=C1)[C-]([N+]#N)C1=C2C(=O)C2=C(C1=O)C(O)=CC=C2
- kinamycin D (MNXM1107720; chebi:31751), C22H18N2O9, charge 0, SMILES CC(=O)O[C@@H]1C2=C(C3=C(C(=O)C4=C(C=CC=C4O)C3=O)C2=[N+]=[N-])[C@H](O)[C@@H](OC(C)=O)[C@]1(C)O

The same reaction in each source database:
- KEGG R06674: Prekinamycin <=> Kinamycin D
